Reaction catalysed:
- a 2-oxocarboxylate + L-ornithine = L-glutamate 5-semialdehyde + an L-alpha-amino acid
Rhea reactions: a 2-oxocarboxylate + L-ornithine = L-glutamate 5-semialdehyde + an L-alpha-amino acid (RHEA:13877); L-ornithine + 2-oxoglutarate = L-glutamate 5-semialdehyde + L-glutamate (RHEA:25160)
Cofactors recorded on its proteins: pyridoxal 5'-phosphate (55)
Pathways recorded on its proteins:
- Amino-acid biosynthesis; L-proline biosynthesis; L-glutamate 5-semialdehyde from L-ornithine (54)

Swiss-Prot proteins (55 in 48 organisms):
- Arabidopsis thaliana (Mouse-ear cress): DELTA-OAT (Q9FNK4)
- Aspergillus nidulans (strain FGSC A4 / ATCC 38163 / CBS 112.46 / NRRL 194 / M139) (Emericella nidulans): otaA (Q92413)
- Bacillus anthracis: rocD (Q81TV3)
- Bacillus anthracis (strain A0248): rocD (C3P3K3)
- Bacillus anthracis (strain CDC 684 / NRRL 3495): rocD (C3LBX0)
- Bacillus cereus (strain 03BB102): rocD (C1EL61)
- Bacillus cereus (strain ATCC 14579 / DSM 31 / CCUG 7414 / JCM 2152 / NBRC 15305 / NCIMB 9373 / NCTC 2599 / NRRL B-3711): rocD (Q81GP2)
- Bacillus cereus (strain Q1): rocD (B9ITF9)
- Bacillus subtilis (strain 168): rocD (P38021)
- Bordetella bronchiseptica (strain ATCC BAA-588 / NCTC 13252 / RB50) (Alcaligenes bronchisepticus): rocD (Q7WP51)
- Bordetella parapertussis (strain 12822 / ATCC BAA-587 / NCTC 13253): rocD (Q7W1E4)
- Bordetella pertussis (strain Tohama I / ATCC BAA-589 / NCTC 13251): rocD (Q7VSA0)
- Bos taurus (Bovine): OAT (Q3ZCF5)
- Bradyrhizobium diazoefficiens (strain JCM 10833 / BCRC 13528 / IAM 13628 / NBRC 14792 / USDA 110): rocD (Q89RB7)
- Brevibacillus brevis (strain 47 / JCM 6285 / NBRC 100599): rocD (C0ZBR4)
- Caenorhabditis elegans: oatr-1 (Q18040)
- Dictyostelium discoideum (Social amoeba): oatA (Q54JP5)
- Drosophila ananassae (Fruit fly): Oat (P49724)
- Drosophila melanogaster (Fruit fly): Oat (Q9VW26)
- Exiguobacterium sp. (strain ATCC BAA-1283 / AT1b): rocD (C4L2E7)
- Geobacillus sp. (strain WCH70): rocD (C5D6R2)
- Halalkalibacterium halodurans (strain ATCC BAA-125 / DSM 18197 / FERM 7344 / JCM 9153 / C-125) (Bacillus halodurans): rocD (Q9K5Z2)
- Homo sapiens (Human): OAT (P04181)
- Kluyveromyces lactis (strain ATCC 8585 / CBS 2359 / DSM 70799 / NBRC 1267 / NRRL Y-1140 / WM37) (Yeast) (Candida sphaerica): CAR2 (Q6CWC1)
- Macrococcoides caseolyticum (strain JCSC5402) (Macrococcus caseolyticus): rocD (B9EAM9)
- Mus musculus (Mouse): Oat (P29758)
- Oceanobacillus iheyensis (strain DSM 14371 / CIP 107618 / JCM 11309 / KCTC 3954 / HTE831): rocD (Q8EP32)
- Oryza sativa subsp. japonica (Rice): OAT (Q10G56)
- Plasmodium chabaudi chabaudi: OAT (Q4XWV5)
- Plasmodium falciparum (isolate 3D7): OAT (Q6LFH8)
- Plasmodium falciparum (isolate CDC / Honduras): OAT (Q07805)
- Plasmodium yoelii yoelii: OAT (Q7RT90)
- Pyrococcus horikoshii (strain ATCC 700860 / DSM 12428 / JCM 9974 / NBRC 100139 / OT-3): PH1423 (O50131)
- Rattus norvegicus (Rat): Oat (P04182)
- Saccharomyces cerevisiae (strain ATCC 204508 / S288c) (Baker's yeast): CAR2 (P07991)
- Schizosaccharomyces pombe (strain 972 / ATCC 24843) (Fission yeast): car2 (Q9P7L5)
- Staphylococcus aureus (strain COL): rocD1 (Q5HJI8), rocD2 (Q5HHC8)
- Staphylococcus aureus (strain MRSA252): rocD1 (Q6GKC1), rocD2 (Q6GID1)
- Staphylococcus aureus (strain MSSA476): rocD1 (Q6GCU1), rocD2 (Q6GAW9)
- Staphylococcus aureus (strain MW2): rocD1 (Q8NYM5), rocD2 (P60299)
- Staphylococcus aureus (strain Mu50 / ATCC 700699): rocD1 (P60295), rocD2 (P60297)
- Staphylococcus aureus (strain N315): rocD1 (P60296), rocD2 (P60298)
- Staphylococcus carnosus (strain TM300): rocD (B9DIU0)
- Staphylococcus epidermidis (strain ATCC 12228 / FDA PCI 1200): rocD (Q8CT82)
- Staphylococcus epidermidis (strain ATCC 35984 / DSM 28319 / BCRC 17069 / CCUG 31568 / BM 3577 / RP62A): rocD (Q5HQK4)
- Staphylococcus saprophyticus subsp. saprophyticus (strain ATCC 15305 / DSM 20229 / NCIMB 8711 / NCTC 7292 / S-41): rocD1 (Q4A0N2), rocD2 (Q49W96)
- Thermococcus kodakarensis (strain ATCC BAA-918 / JCM 12380 / KOD1) (Pyrococcus kodakaraensis (strain KOD1)): TK2101 (Q5JEW1)
- Vigna aconitifolia (Moth bean) (Phaseolus aconitifolius): P31893

This is EC 2.6.1.13, ornithine aminotransferase.
Other names: L-ornithine 5-aminotransferase; L-ornithine aminotransferase; ornithine--2-oxoacid aminotransferase; ornithine 5-aminotransferase; ornithine--alpha-ketoglutarate aminotransferase; ornithine delta-transaminase; ornithine ketoacid aminotransferase; ornithine--keto acid aminotransferase; ornithine--keto acid transaminase; ornithine--ketoglutarate aminotransferase; ornithine--oxo acid aminotransferase; ornithine--oxo-acid transaminase; ornithine transaminase
Class: Transferases (EC 2.-.-.-) > Transferring nitrogenous groups (EC 2.6.-.-) > Transaminases (EC 2.6.1.-)
